Caption: Schematic model for the regulation of axon regeneration by caspase-dependent PS exposure. Axonal injury triggers a rise in intracellular calcium, resulting in the activation of CED-3. This, in turn, activates CED-7, leading to an increase in PS exposure. TTR-11 could act as an extracellular PS acceptor and PS-associated TTR-11 may in turn activate integrin. This signal is relayed intracellularly through the CED-2–CED-5–CED-12 module and CED-10 to initiate axon regeneration
Paper: Phosphatidylserine exposure mediated by ABC transporter activates the integrin signaling pathway promoting axon regeneration. Naoki Hisamoto, et al. Nat Commun. 2018;9:3099. PMC6079064, F7
Pathway figure: Schematic model for the regulation of axon regeneration by caspase-dependent PS exposure
